Gbp6: innate immunity interactions
Curated in InnateDB. Organism: Mus musculus.

Gbp6 interacts with Atg4b (physical association). anti tag coimmunoprecipitation, epithelial cell, cervical cancer cell line, PMID 21551061
Irf8 interacts with Gbp6 (physical association; Gbp6 dna). chromatin immunoprecipitation array, macrophage, ascites, PMID 21731497